Organism: Mycobacterium tuberculosis (strain ATCC 25618 / H37Rv)

Sub-pathway: L-asparagine from L-aspartate (L-Gln route)
Step 1 of 1: Putative asparagine synthetase [glutamine-hydrolyzing], gene asnB (Rv2201), UniProt P9WN33, EC 6.3.5.4
  L-aspartate + L-glutamine + ATP + H2O = L-asparagine + L-glutamate + AMP + diphosphate + H(+) [RHEA:12228]

Pathway: L-asparagine biosynthesis (amino-acid biosynthesis) in Mycobacterium tuberculosis (strain ATCC 25618 / H37Rv).
